EC 3.1.3.104: 5-amino-6-(5-phospho-D-ribitylamino)uracil phosphatase

Other names: 5-amino-6-ribitylamino-2,4(1H,3H)-pyrimidinedione 5'-phosphate phosphatase
Class: Hydrolases (EC 3.-.-.-) > Acting on ester bonds (EC 3.1.-.-) > Phosphoric monoester hydrolases (EC 3.1.3.-)
Reaction catalysed:
- 5-amino-6-(5-phospho-D-ribitylamino)uracil + H2O = 5-amino-6-(D-ribitylamino)uracil + phosphate
Rhea reactions: 5-amino-6-(5-phospho-D-ribitylamino)uracil + H2O = 5-amino-6-(D-ribitylamino)uracil + phosphate (RHEA:25197)
Comments:
- The enzyme, which is found in plants and bacteria, is part of a pathway for riboflavin biosynthesis.
- Most forms of the enzyme has a broad substrate specificity.
Cofactors recorded on its proteins: Mg(2+) (9), Mn(2+) (2), Co(2+) (2), Zn(2+) (2)
Pathways recorded on its proteins:
- Cofactor biosynthesis; riboflavin biosynthesis; 5-amino-6-(D-ribitylamino)uracil from GTP (6)

Swiss-Prot proteins (9 in 4 organisms):
- Arabidopsis thaliana (Mouse-ear cress): FHY1 (Q84VZ1), GPP1 (F4JTE7), PYRP2 (Q9LDD5)
- Bacillus subtilis (strain 168): ycsE (P42962), yitU (P70947), ywtE (P96741)
- Bacteroides thetaiotaomicron (strain ATCC 29148 / DSM 2079 / JCM 5827 / CCUG 10774 / NCTC 10582 / VPI-5482 / E50): BT_0970 (Q8A947)
- Escherichia coli (strain K12): ybjI (P75809), yigB (P0ADP0)
